dTDP-4-dehydro-6-deoxy-D-glucose transaminase (UDP-4-amino-4-deoxy-L-arabinose--oxoglutarate aminotransferase, arnB, UniProt A6V1P2)

Organism: Pseudomonas paraeruginosa PA7
EC: 2.6.1.87
Copies in the complex: 4

Function
Catalyzes the conversion of UDP-4-keto-arabinose (UDP-Ara4O) to UDP-4-amino-4-deoxy-L-arabinose (UDP-L-Ara4N). The modified arabinose is attached to lipid A and is required for resistance to polymyxin and cationic antimicrobial peptides.